Causal activity model. Organism: Mus musculus.

1. activity of Gm15222 [direct assay: PMID 35531098]
   is causally upstream of or within ossification [direct assay: PMID 35531098]

2. activity of Gm15222 [direct assay: PMID 35531098]
   is causally upstream of or within gene expression [direct assay: PMID 35531098]

3. activity of Gm15222 [direct assay: PMID 35531098]
   is causally upstream of or within response to food [direct assay: PMID 35531098]

4. activity of Gm15222 [mutant phenotype: PMID 35531098]
   is causally upstream of or within protein methylation [mutant phenotype: PMID 35531098]

5. activity of Gm15222 [mutant phenotype: PMID 35531098]
   is causally upstream of or within fat cell differentiation [mutant phenotype: PMID 35531098]
Other statements:
- Gm15222
- gene expression
- molecular_function

Gene products: Gm15222

Model: Gm15222 mouse PMID:35531098